# Glutamate receptor 3 (gene GRIA3, UniProt P42263, HMDBP12049, locus Xq25-q26)

Organism: Homo sapiens
General function: Involved in ionotropic glutamate receptor activity
Specific function: Receptor for glutamate. L-glutamate acts as an excitatory neurotransmitter at many synapses in the central nervous system. The postsynaptic actions of GLU are mediated by a variety of receptors that are named according to their selective agonists

## Associated metabolites
Ethanol (PMID 19270242)